Tetrahydrofolate interconversion in Xanthomonas citri pv. citri (strain 306)

Class: One-carbon metabolism

Member: Bifunctional protein FolD, gene folD (XAC2289), UniProt Q8PK86, EC 1.5.1.5, 3.5.4.9
  (6R)-5,10-methylene-5,6,7,8-tetrahydrofolate + NADP(+) = (6R)-5,10-methenyltetrahydrofolate + NADPH [RHEA:22812]
  (6R)-5,10-methenyltetrahydrofolate + H2O = (6R)-10-formyltetrahydrofolate + H(+) [RHEA:23700]
  Evidence for the pathway: by sequence model
Member: Serine hydroxymethyltransferase, gene glyA (XAC0743), UniProt Q8PPE3, EC 2.1.2.1
  (6R)-5,10-methylene-5,6,7,8-tetrahydrofolate + glycine + H2O = (6S)-5,6,7,8-tetrahydrofolate + L-serine [RHEA:15481]
  Cofactors: pyridoxal 5'-phosphate
  Location: Cytoplasm
  Evidence for the pathway: by sequence model
